MNXR202527: reaction in the MetaNetX namespace

Reaction: NADH (MNXM10) + formaldehyde (MNXM1364673) + H(+) (MNXM1) + NH4(+) (MNXM729302) = methylamine (MNXM255) + NAD(+) (MNXM8) + H2O (WATER)
Mass and charge balanced.

The same reaction in each source database:
- Rhea 76823: methylamine + NAD(+) + H2O = formaldehyde + NH4(+) + NADH + H(+)
